Histidine Metabolism in Escherichia coli str. K-12 substr. MG1655
Subsystem of iJO1366, a genome-scale metabolic model of Escherichia coli str. K-12 substr. MG1655. It holds 10 reactions and 9 genes.

1. Phosphoribosylpyrophosphate synthetase (PRPPS), EC 2.7.6.1
   ATP + Alpha-D-Ribose 5-phosphate <=> AMP + H+ + 5-Phospho-alpha-D-ribose 1-diphosphate  (cytosol)
   Genes: prs

2. ATP phosphoribosyltransferase (ATPPRT), EC 2.4.2.17
   ATP + 5-Phospho-alpha-D-ribose 1-diphosphate => Diphosphate + 1-(5-Phosphoribosyl)-ATP  (cytosol)
   Genes: hisG

3. Phosphoribosyl-ATP pyrophosphatase (PRATPP), EC 3.6.1.31
   H2O + 1-(5-Phosphoribosyl)-ATP => H+ + Diphosphate + 1-(5-Phosphoribosyl)-AMP  (cytosol)
   Genes: hisI

4. Phosphoribosyl-AMP cyclohydrolase (PRAMPC), EC 3.5.4.19
   H2O + 1-(5-Phosphoribosyl)-AMP => 1-(5-Phosphoribosyl)-5-[(5-phosphoribosylamino)methylideneamino]imidazole-4-carboxamide  (cytosol)
   Genes: hisI

5. 1-(5-phosphoribosyl)-5-[(5-phosphoribosylamino)methylideneamino)imidazole-4-carboxamide isomerase (PRMICI), EC 5.3.1.16
   1-(5-Phosphoribosyl)-5-[(5-phosphoribosylamino)methylideneamino]imidazole-4-carboxamide <=> 5-[(5-phospho-1-deoxyribulos-1-ylamino)methylideneamino]-1-(5-phosphoribosyl)imidazole-4-carboxamide  (cytosol)
   Genes: hisA

6. Imidazole-glycerol-3-phosphate synthase (IG3PS), EC 4.1.3.-, 2.4.2.-
   L-Glutamine + 5-[(5-phospho-1-deoxyribulos-1-ylamino)methylideneamino]-1-(5-phosphoribosyl)imidazole-4-carboxamide => 5-Amino-1-(5-Phospho-D-ribosyl)imidazole-4-carboxamide + D-erythro-1-(Imidazol-4-yl)glycerol 3-phosphate + L-Glutamate + H+  (cytosol)
   Genes: hisH and hisF

7. Imidazoleglycerol-phosphate dehydratase (IGPDH), EC 4.2.1.19
   D-erythro-1-(Imidazol-4-yl)glycerol 3-phosphate => H2O + 3-(Imidazol-4-yl)-2-oxopropyl phosphate  (cytosol)
   Genes: hisB

8. Histidinol-phosphate transaminase (HSTPT), EC 2.6.1.9
   L-Glutamate + 3-(Imidazol-4-yl)-2-oxopropyl phosphate => 2-Oxoglutarate + L-Histidinol phosphate  (cytosol)
   Genes: hisC

9. Histidinol-phosphatase (HISTP), EC 3.1.3.15
   H2O + L-Histidinol phosphate => L-Histidinol + Phosphate  (cytosol)
   Genes: hisB

10. Histidinol dehydrogenase (HISTD), EC 1.1.1.23
   H2O + L-Histidinol + 2 Nicotinamide adenine dinucleotide => 3 H+ + L-Histidine + 2 Nicotinamide adenine dinucleotide - reduced  (cytosol)
   Genes: hisD

Genes: hisG, hisD, hisB, hisC, hisH, hisF, hisI, hisA, prs